Relations of Homo sapiens PIGN in KEGG, through Pathway Commons
The pairs below are inferred automatically from reactions and complexes. Any citations are for those, not for the pair itself.

PIGN catalyses a step that follows the step catalysed by MBOAT1 [PMID 10069808, 10574991, 11159918, 18195019, 18287005, 18458083 and 3 more].